Sobetirome (USAN)
KEGG drug D09381

[Properties]
* Formula: C20H24O4
* Exact mass: 328.1675
* Mol weight: 328.40

[Efficacy]
* Antidyslipidemia, Thyroid hormone receptor beta agonist

[Targets]
* NR1A2 (THRB)

[Pathways of the targets]
* Neuroactive ligand-receptor interaction (hsa04080)

[Class]
* Hormonal agent
* DG01953  Thyroid preparation

[Classification]
* Drug groups > Hormonal agent > DG01953  Thyroid preparation
* Target-based classification of drugs > Nuclear receptors > Thyroid hormone like receptors > Thyroid hormone receptor (THR) > NR1A2 (THRB)

[Comment]
* Treatment of hypercholestemia obesity, and thyroid proliferative disorders
* Same as: C15618

[Cross-references]
* CAS: 211110-63-3
* PubChem: 96026061
* ChEBI: 79988
* PDB-CCD: B72[PDBj]
* LigandBox: D09381
